# galanin(10-29) (rat/mouse)
Type: peptide

Targets:
GAL1 receptor [Galr1] (agonist; pKi 5.8; mouse; PMID 9832122)
GAL2 receptor [Galr2] (agonist; pKi 5.7; mouse; PMID 9832122)
GAL2 receptor [GALR2] (agonist; pKi 6.2; human; PMID 9480833)